Reaction: Palmitoyl-CoA + 11-cis-Retinol <-> Coenzyme A + All-trans-Retinyl palmitate (SABIO-RK)

Gallus gallus: retinol O-fatty-acyltransferase (EC 2.3.1.76). Source: Chicken retinas contain a retinoid isomerase activity that catalyzes the direct conversion of all-trans-retinol to 11-cis-retinol (PMID 16128572).
  - Palmitoyl-CoA + 11-cis-Retinol => Coenzyme A + All-trans-Retinyl palmitate; tissue retina; rate law Michaelis-Menten; pH 8, 37 °C; concentration(11-cis-Retinol) 0 to 5e-05 M, concentration(unknown compound) 1.33 mg/ml, Vmax 6.667e-10 mol s^-1 g^-1, concentration(Palmitoyl-CoA) 0.0001 M, Km(11-cis-Retinol) 1.3e-05 M